Type: protein
Organism: Homo sapiens

Curated causal relations that act on it:
1. MASTL (Serine/threonine-protein kinase greatwall) up-regulates the activity of [this protein] by phosphorylation at Ser67 (KGQKYFDsGDYNMAK).
  Evidence (PMID 21164014; in vitro): We identified cyclic adenosine monophosphate–regulated phosphoprotein 19 (Arpp19) and -Endosulfine as two substrates of Gwl that, when phosphorylated by this kinase, associate with and inhibit PP2A, thus promoting mitotic entry.

Regulated entity: ENSA
Identifier: O43768
Protein name: Alpha-endosulfine